Carbetocin Predicted Metabolism Pathway new (PW175989)

Organism: Homo sapiens
Category: Metabolic

Description
Metabolites of Carbetocin are predicted with biotransformer.

Proteins
Cytochrome P450 3A4 (CYP3A4, P08684)

Compounds and other labels in the diagram
Carbetocin; Liver

References
PMID 35536252